Enzyme: C1R
Organism: Homo sapiens
Modification: cleavage
Protein name: Complement C1r subcomponent

Substrates and sites (the sources may list a subunit or partner of the modifying enzyme):
- C2: Ser20 [SIGNOR; PMID 31331124]; Arg243 [SIGNOR; PMID 31331124]
- C4A: Arg679 [SIGNOR; PMID 9087411]; Arg756 [SIGNOR; PMID 9087411]; Gly1446 [SIGNOR; PMID 9087411]
- C4B+2: Arg679 [SIGNOR; PMID 9087411]; Arg756 [SIGNOR; PMID 9087411]; Gly1446 [SIGNOR; PMID 9087411]